A mathematical model


Rules and equations
- vserca = vm2 * x^2 / (x^2 + k2^2)
- vplc = vp * x^2 / (x^2 + kp^2)
- vcicr = 4 * vm3 * kcaa^n * x^n / ((x^n + kcaa^n) * (x^n + kcat^n)) * z^m / (z^m + kip3^m) * (y - x)
- (variable not named in the file) = vin - kout * x + vcicr - vserca + kf * (y - x)
- (variable not named in the file) = vserca - vcicr - kf * (y - x)
- (variable not named in the file) = vplc - kdeg * z

Functions
- max(x, y) = {x if x > y; otherwise y}
- min(x, y) = {x if x < y; otherwise y}
- heav(x) = {0 if x < 0; 1 if x > 0}

Parameters
x = 0.1; y = 1.5; z = 0.1; vm2 = 15; vm3 = 40; vin = 0.05; vp = 0.05; k2 = 0.1; kcaa = 0.15; kcat = 0.15; kip3 = 0.1; kp = 0.3
kdeg = 0.08; kout = 0.5; kf = 0.5; n = 2.02; m = 2.2

This is Ca-Oscil-Astrocyte.ode (SBML model, repository matthiaskoenig/sbmlutils).



XPP model
This model was converted from XPP ode format to SBML using sbmlutils-0.1.5a6.
% Ca-Oscil-Astrocyte.ode % Ref: Laventovich and Hemkin, A mathematical model of spontaneous calcium(II) oscillations % in astrocytes. J Theor Biol 2008; 251(4):553-60.
% Units: microM/sec; microM; sec % x: cytosolic Ca; y: Ca concencentration in ER; z: IP3 concentration
init x=0.1, y=1.5, z=0.1
parm vm2=15, vm3=40, vin=0.05, vp=0.05, k2=0.1 parm kcaa=0.15, kcat=0.15, kip3=0.1, kp=0.3 parm kdeg=0.08, kout=0.5, kf=0.5, n=2.02, m=2.2
vserca=vm2*(x^2/(x^2+k2^2)) vplc=vp*(x^2/(x^2+kp^2)) vcicr=4*vm3*((kcaa^n)*(x^n)/((x^n+kcaa^n)*(x^n+kcat^n)))*(z^m/(z^m+kip3^m))*(y-x)
dx/dt=vin-kout*x+vcicr-vserca+kf*(y-x) dy/dt=vserca-vcicr-kf*(y-x) dz/dt=vplc-kdeg*z
@ meth=Euler, dt=0.01, total=600 @ yp=x, ylo=0, yhi=0.7, xlo=0, xhi=600, bound=10000
done
This file has been produced by sbmlutils.
Copyright © 2017 Matthias Koenig
Redistribution and use of any part of this model, with or without modification, are permitted provided that the following conditions are met:
Redistributions of this SBML file must retain the above copyright notice, this list of conditions and the following disclaimer.
Redistributions in a different form must reproduce the above copyright notice, this list of conditions and the following disclaimer in the documentation and/or other materials provided with the distribution.